Organism: Plasmodium falciparum 3D7
Source: Malaria Parasite Metabolic Pathways (MPMP)

Proteins in the map:
- PF3D7_1001200: acyl-CoA binding protein, isoform 2, ACBP2
- PF3D7_1001500: early transcribed membrane protein 10., ETRAMP10.1
- PF3D7_0731300: Plasmodium exported protein (PHISTb), unknown function
- PF3D7_1001300
- PF3D7_1001100: acyl-CoA binding protein, isoform 1, ACBP1
- PF3D7_0402000: Plasmodium exported protein (PHISTa), unknown function
- PF3D7_1001600: exported lipase 2
- PF3D7_0601600: tetratricopeptide repeat protein, putative
- PF3D7_0202100
- PF3D7_1479800: rifin
- PF3D7_0201800: knob associated heat shock protein 40
- PF3D7_0202000
- PF3D7_0100200
- PF3D7_0731400
- PF3D7_0223300: erythrocyte membrane protein 1 (PfEMP1), exon 2
- PF3D7_1101300: rifin
- PF3D7_1019900: autophagy-related protein 8
- PF3D7_0200800
- PF3D7_1000400: rifin PIR protein
- PF3D7_1301000
- PF3D7_0324900: erythrocyte membrane protein 1, PfEMP1
- PF3D7_1452000: rhoptry neck protein 2
- PF3D7_1238600: sphingomyelin phosphodiesterase
- PF3D7_0201700: DnaJ protein, putative
- PF3D7_0300500
- PF3D7_1300600: rifin PIR protein
- PF3D7_1200300: PIR protein rifin
- PF3D7_1009700: tubulin--tyrosine ligase, putative
- PF3D7_1040800
- PF3D7_0600600: erythrocyte membrane protein 1 (PfEMP1), exon 2
- PF3D7_0711700: erythrocyte membrane protein 1, PfEMP1
- PF3D7_0700100
- PF3D7_1478700
- PF3D7_0421100: erythrocyte membrane protein 1, PfEMP1
- PF3D7_1041300: erythrocyte membrane protein 1, PfEMP1
- PF3D7_1255200: erythrocyte membrane protein 1, PfEMP1
- PF3D7_0628100: hect domain-containing protein 1, putative
- PF3D7_1400300: rifin
- PF3D7_1235200: V-type K+-independent H+-translocating inorganic pyrophosphatase, VP2
- PF3D7_0522500: 50S ribosomal protein L17, apicoplast, putative
- PF3D7_0101900
- PF3D7_0101000
- PF3D7_1252100: rhoptry neck protein 3
- PF3D7_1240600
- PF3D7_0936700: lysophospholipase, putative
- PF3D7_0412700: erythrocyte membrane protein 1, PfEMP1
- PF3D7_0802600: Adenylyl cyclase, Acb
- PF3D7_0717500: calcium-dependent protein kinase 4, CDPK4
- PF3D7_0923500: cyclin-dependent kinases regulatory subunit, putative
- PF3D7_0907400: ATP-dependent protease ATPase subunit ClpY
- PF3D7_1373500: erythrocyte membrane protein 1, PfEMP1
- PF3D7_0319000: p4-type atpase atp7, putative
- PF3D7_0916000: major facilitator superfamily domain-containing protein, MFS2
- PF3D7_0100100
- PF3D7_0815800: vacuolar protein sorting-associated protein 9, putative
- PF3D7_1116500: folate transporter 2 FT2
- PF3D7_1354200: phosphoinositide phosphatase sac1
- PF3D7_1000500: rifin PIR protein
- PF3D7_0712900: erythrocyte membrane protein 1, PfEMP1
- PF3D7_0508500
- PF3D7_0112200
- PF3D7_0300100: erythrocyte membrane protein 1, PfEMP1
- PF3D7_1414500: atypical protein kinase, ABC-1 family, putative
- PF3D7_1304000: condensin complex subunit 2, putative, caph
- PF3D7_1145200: serine/threonine protein kinase, putative
- PF3D7_0918800: dihydrouridine synthase, putative
- PF3D7_1309100: 60S ribosomal protein L24, putative
- PF3D7_1315400: zinc finger (CCCH type) protein, putative
- PF3D7_0927900: phosphatidylserine decarboxylase
- PF3D7_1338100
- PF3D7_1401800: choline kinase
- PF3D7_0209800
- PF3D7_0309500: asparagine synthetase [glutamine-hydrolyzing], putative
- PF3D7_1354400
- PF3D7_1358100: sas10 domain-containing protein, putative
- PF3D7_1234100: bromodomain protein 5
- PF3D7_1010700: dolichyl-phosphate-mannose-protein mannosyltransferase, putative
- PF3D7_0308000: DNA polymerase delta small subunit, putative
- PF3D7_1144600: transcription initiation factor IIF subunit beta, putative
- PF3D7_0725200: mago nashi protein homologue, putative
- PF3D7_0515800: BolA-like protein, putative
- PF3D7_1143400
- PF3D7_0512000: prefoldin subunit 6
- PF3D7_0823900: dicarboxylate/tricarboxylate carrier, DTC
- PF3D7_1357800: T-complex protein 1 subunit delta, tcp-1-delta
- PF3D7_1314900: general transcription factor IIH subunit 2
- PF3D7_0408900: tRNA N6-adenosine threonylcarbamoyltransferase
- PF3D7_1013000: zinc finger protein, putative
- PF3D7_0501100: co-chaperone j domain protein jdp
- PF3D7_0517700
- PF3D7_1104000: phenylalanine--tRNA ligase beta subunit
- PF3D7_0205500: DNA-directed RNA polymerase II 16 kDa subunit, putative
- PF3D7_0721600: 40S ribosomal protein S5, putative
- PF3D7_1356200: mitochondrial import inner membrane translocase subunit TIM23, putative
- PF3D7_0316600
- PF3D7_1138800
- PF3D7_0804000: cactin homolog, putative
- PF3D7_1446200: M17 leucyl aminopeptidase
- PF3D7_1103100: 60S acidic ribosomal protein P1, putative
- PF3D7_1445200: ATP-dependent RNA helicase MAK5, putative
- PF3D7_0505800: small ubiquitin-related modifier
- PF3D7_0417300
- PF3D7_0803800: proteasome subunit beta type-4
- PF3D7_0829300
- PF3D7_1247400
- PF3D7_1317900: nucleolar complex protein 4, putative
- PF3D7_0320300
- PF3D7_1309500: H/ACA ribonucleoprotein complex subunit 1, putative
- PF3D7_0524900: S-adenosyl-l-methionine-dependent trna 4-demethylwyosine synthase, putative
- PF3D7_1465900: 40S ribosomal protein S3
- PF3D7_0306700
- PF3D7_1424400: 60S ribosomal protein L7-3, putative
- PF3D7_1338300: elongation factor 1-gamma, putative
- PF3D7_1016400: serine/threonine protein kinase, FIKK family
- PF3D7_1315600: CDP-diacylglycerol--inositol 3-phosphatidyltransferase phosphatidylinositol synthase
- PF3D7_1426200: protein arginine N-methyltransferase 1
- PF3D7_0520600: bis(5'-nucleosyl)-tetraphosphatase [asymmetrical] Ap4A hydrolase
- PF3D7_1408100: plasmepsin III histo-aspartic protease
- PF3D7_1444700: shikimate dehydrogenase, putative
- PF3D7_0914700: apicomplexan amino acid transporter apiat2, putative
- PF3D7_1353800: proteasome subunit alpha type-4, putative
- PF3D7_1323000: beta-hydroxyacyl-ACP dehydratase
- PF3D7_1444800: fructose-bisphosphate aldolase
- PF3D7_0526900: transmembrane emp24 domain-containing protein, putative
- PF3D7_1027100: U3 small nucleolar ribonucleoprotein protein MPP10, putative
- PF3D7_0807300: ras-related protein Rab-18
- PF3D7_0932300: M18 aspartyl aminopeptidase
- PF3D7_0527500
- PF3D7_1026800: 40S ribosomal protein S2
- PF3D7_1448800: Appr-1-p processing domain protein
- PF3D7_0823700: mitochondrial import receptor subunit TOM7, putative
- PF3D7_0501000: Plasmodium exported protein, unknown function
- PF3D7_0814900: superoxide dismutase [Fe]
- PF3D7_0206600: DNA-directed RNA polymerase III subunit RPC10, putative
- PF3D7_1033200
- PF3D7_0819100: BRIX domain, putative
- PF3D7_1368600: mitochondrial import inner membrane translocase subunit TIM9, putative
- PF3D7_0713400: GPCR-like receptor sr25; serpentine receptor SR25
- PF3D7_0923900: polyadenylate-binding protein 2, putative
- PF3D7_0512700: orotate phosphoribosyltransferase
- PF3D7_0705700: 40S ribosomal protein S29, putative
- PF3D7_0213100: protein SIS1
- PF3D7_1037300: ADP, ATP carrier protein 1, aac1
- PF3D7_0424000
- PF3D7_1357100: elongation factor 1-alpha
- PF3D7_0502800
- PF3D7_0215900
- PF3D7_0115100: Plasmodium exported protein (PHISTa), unknown function
- PF3D7_0112900

Pathway name: Gene expression affected by lumefantrine

Category: Drug > Resistance
